2,3',4,4'-tetrachlorobiphenyl
organism not stated, Comparative Toxicogenomics Database, MeSH C054482

Interactions in context:
- 2,3',4,4'-tetrachlorobiphenyl analog binds to and results in decreased activity of AR protein (PMID 21843587)
